# warfarin
Type: chemical
Organism: Homo sapiens
Identifier: CHEBI:10033

Targets:
- warfarin (chemical) down-regulates the activity of VKORC1 by chemical inhibition. PMID 27941861